A scenario is the conversion of a defined substrate into a defined product. Each reaction list is pooled over the scenarios named above it and their alternative paths, so a single conversion may use only some of its reactions.

Scenarios: Homoprotocatechuate to Pyruvate and Succinate semialdehyde; Phenylalanine to Tyrosine; Tyrosine to Tyramine
  H2O + L-Tryptophan <=> NH3 + Pyruvate + indol (EC 4.1.99.1)
  Pyruvate + 4-Oxobutanoate <=> 2,4-Dihydroxyhept-2-enedioate (EC 4.1.2.-)
  H2O + 2-Oxohept-3-enedioate <=> 2,4-Dihydroxyhept-2-enedioate (EC 4.2.1.-)
  O2 + L-Tryptophan => N-Formylkynurenine (EC 1.13.11.11, 1.13.11.52)
  H2O + N-Formylkynurenine => Formate + H+ + L-Kynurenine (EC 3.5.1.9)
  O2 + L-Tryptophan => H2O + CO2 + Indole-3-acetamide (EC 1.13.12.3)
  H2O + Indole-3-acetamide => NH3 + Indoleacetate (EC 3.5.1.4)
  L-Tryptophan + H+ => CO2 + Tryptamine (EC 4.1.1.105, 4.1.1.28)
  L-Phenylalanine + H+ => CO2 + Phenethylamine (EC 4.1.1.28, 4.1.1.53)
  O2 + Phenylpyruvate => CO2 + 2-Hydroxyphenylacetate (EC 1.13.11.27)
  O2 + L-Phenylalanine + Tetrahydrobiopterin => H2O + L-Tyrosine + Dihydrobiopterin (EC 1.14.16.1)
  H+ + L-Tyrosine => CO2 + Tyramine (EC 4.1.1.25, 4.1.1.28)
  O2 + Homoprotocatechuate => H+ + 5-Carboxymethyl-2-hydroxymuconic semialdehyde (EC 1.13.11.15)
  H2O + NAD + 5-Carboxymethyl-2-hydroxymuconic semialdehyde => NADH + 2 H+ + 5-Carboxymethyl-2-hydroxymuconate (EC 1.1.1.312, 1.2.1.45, 1.2.1.60)
  5-Carboxymethyl-2-hydroxymuconate <=> 5-Carboxy-2-oxohept-3-enedioate (EC 5.3.3.10)
  H+ + 5-Carboxy-2-oxohept-3-enedioate => CO2 + 2-Hydroxyhepta-2,4-dienedioate (EC 4.1.1.68)
  2-Oxohept-3-enedioate <=> 2-Hydroxyhepta-2,4-dienedioate (EC 5.3.2.M1, 5.3.3.-)

These steps belong to the SEED subsystem Aromatic amino acid degradation.